iAM_Pc455: Glycolysis / Gluconeogenesis;Carbon fixation
Organism: Plasmodium cynomolgi strain B
1 reaction and 2 genes.
The model file names no subsystems; reactions are grouped by the subsystem or pathway that their identifiers have in BiGG, VMH, KEGG or MetaCyc, so a group may be only a fragment of its pathway.

- Dihydroxyacetone phosphate <=> Glyceraldehyde 3-phosphate in the chloroplast. Triosephosphate isomerase (EC 5.3.1.1), encoded by PCYB_127520 or PCYB_083100.

Genes: PCYB_127520, PCYB_083100